Automatic matches of the figure's words to Homo sapiens gene names (unchecked): CFD, NTF3, APP, TPR, CRK, CHAD, PTEN, CAST, BAD, FANCC, 100187907, GSN, ATF2, SAT2

Caption: Genes involved in apoptotic pathways were altered in type II cells isolated from Stat3Δ/Δ mice. Genes associated with apoptosis were identified via literature mining using Pathway Studio 4.0 (Ariadne Genomics, Inc.). STAT3 regulates apoptosis positively and negatively, via processes occurring in multiple intracellular compartments. Genes up-regulated in Stat3Δ/Δ mice are framed in red. Genes down-regulated in Stat3Δ/Δ mice are framed in green. Each dashed line demarcated with a larger dot linking "apoptosis" and each gene node indicates a regulatory relationship based on the literature references. Regulatory relationships are denoted by line colors (green, positive regulation; red, negative regulation; and gray, regulation direction is unknown).
Paper: Gene expression and biological processes influenced by deletion of Stat3 in pulmonary type II epithelial cells. Yan Xu, et al. BMC Genomics. 2007;8:455-455. PMC2234434, F3
Pathway figure: Genes involved in apoptotic pathways were altered in type II cells isolated from Stat3Δ/Δ mice
